Probable 4-deoxy-4-formamido-L-arabinose-phosphoundecaprenol deformylase ArnD (gene ARND, UniProt A1ADA8, HMDBP13785)

Organism: Escherichia coli APEC O1
EC: 3.5.1.n3
Specific function: Catalyzes the deformylation of 4-deoxy-4-formamido-L-arabinose-phosphoundecaprenol to 4-amino-4-deoxy-L-arabinose-phosphoundecaprenol. The modified arabinose is attached to lipid A and is required for resistance to polymyxin and cationic antimicrobial peptides.
Domains: Polysacc_deac_1 (PF01522)

Associated metabolites
Lipopolysaccharide; Polymyxin

Pathways
4-amino-4-deoxy-alpha-L-arabinose undecaprenyl phosphate biosynthesis; Amino sugar and nucleotide sugar metabolism (map00520); Cationic antimicrobial peptide (CAMP) resistance (map01503); lipopolysaccharide biosynthesis

Gene Ontology
Biological process: response to antibiotic; lipopolysaccharide biosynthetic process; lipid A biosynthetic process; 4-amino-4-deoxy-alpha-L-arabinopyranosyl undecaprenyl phosphate biosynthetic process
Molecular function: hydrolase activity, acting on carbon-nitrogen (but not peptide) bonds, in linear amides

References
PMID 17293413